Reaction: H+ + NADPH + trans-2-Dodecenoyl-N-acetylcysteamine <-> NADP+ + Dodecanoyl-N-acetylcysteamine (SABIO-RK)

Staphylococcus aureus: enoyl-[acyl-carrier-protein] reductase (NADPH, A-specific) (EC 1.3.1.39), fabI (Q2FZQ3). Source: Mechanism and inhibition of saFabI, the enoyl reductase from Staphylococcus aureus (PMID 18335995).
  - trans-2-Dodecenoyl-N-acetylcysteamine + NADPH + H+ => Dodecanoyl-N-acetylcysteamine + NADP+; rate law Michaelis-Menten; recombinant; pH 7.8, 25 °C; concentration(unknown compound) 5e-08 M, Km(trans-2-Dodecenoyl-N-acetylcysteamine) 2.33e-05 ± 2.9e-06 M, concentration(NADPH) 0.0003 M, kcat 0.5067 ± 0.02667 s^-1, kcat/Km(trans-2-Dodecenoyl-N-acetylcysteamine) 2.167e+04 ± 3333 M^-1 s^-1